Curated model of A. baumannii AB5075 (BioModels MODEL2406250009): Reactions with no subsystem (part 2 of 6)
Organism: Acinetobacter baumannii AB5075
722 reactions and 348 genes.

- 3-oxo-5,6-dehydrosuberyl-CoA + Coenzyme A → 2,3-dehydroadipyl-CoA + Acetyl-CoA in the cytosol. 3-oxo-5,6-dehydrosuberyl-CoA thiolase (EC 2.3.1.223), encoded by ABUW_2527 and ABUW_2529. Rhea 34439, 34440; MetaNetX MNXR102241.
- Hydrogen peroxide + L-Methionine → H2O + L-Methionine Sulfoxide in the cytosol. Methionine oxidation (spontaneous), spontaneous (no gene). MetaNetX MNXR101479.
- Hydrogen peroxide + L-Methionine → H2O + L-methionine-R-sulfoxide in the cytosol. Methionine oxidation 2 (spontaneous), spontaneous (no gene). MetaNetX MNXR138590.
- L-methionine-R-sulfoxide + Reduced thioredoxin → H2O + L-Methionine + Oxidized thioredoxin in the cytosol. L-methionine-R-sulfoxide reductase (EC 1.8.4.14), encoded by (ABUW_0517 and ABUW_2356) or ABUW_2356 or ABUW_0517 or ABUW_3276 or (ABUW_2356 and ABUW_3276). KEGG R07608; MetaNetX MNXR138594.
- 6 L-Alanine + 10 L-Aspartate + 9 L-Glutamate + 3 L-Phenylalanine + 3 Glycine + 6 L-Isoleucine + 5 L-Lysine + 7 L-Leucine + 2 L-Methionine + 3 L-Asparagine + L-Proline + 4 L-Glutamine + L-Arginine + 6 L-Serine + 4 L-Threonine + 6 L-Valine + L-Tyrosine + 78 ATP + 78 H2O → Apoprotein + 78 ADP + 78 Phosphate in the cytosol. Acyl Carrier Protein Synthase, no gene assigned.
- Coenzyme A + H2O + Apoprotein → H+ + Adenosine 3',5'-bisphosphate + Acyl carrier protein in the cytosol. Acyl-carrier protein synthase (EC 3.6.1.-, 2.7.8.7), encoded by ABUW_3238. MetaNetX MNXR95403.
- H2O + Adenosine 3',5'-bisphosphate → AMP + Phosphate in the cytosol. 3',5'-bisphosphate nucleotidase (EC 3.1.3.7, 3.1.3.97), encoded by ABUW_1130 or ABUW_2218. Rhea 10040, 10041; KEGG R00188; MetaNetX MNXR96321.
- 21 L-Alanine + 2 L-Cysteine + 18 L-Aspartate + 22 L-Glutamate + 8 L-Phenylalanine + 12 Glycine + 6 L-Histidine + 20 L-Isoleucine + 9 L-Lysine + 30 L-Leucine + 7 L-Methionine + 12 L-Asparagine + 13 L-Proline + 20 L-Glutamine + 17 L-Arginine + 21 L-Serine + 12 L-Threonine + 20 L-Valine + 8 L-Tryptophan + 10 L-Tyrosine + 288 ATP + 288 H2O → Apo BasF + 288 ADP + 288 Phosphate in the cytosol. apo BasF synthesis, encoded by ABUW_1181.
- Coenzyme A + H2O + Apo BasF → H+ + Adenosine 3',5'-bisphosphate + Holo BasF in the cytosol. holo BasF synthesis, encoded by ABUW_1187.
- (2,3-Dihydroxybenzoyl)adenylate + Holo BasF → H+ + AMP + Aryl BasF in the cytosol. Arylation of BasF, encoded by ABUW_1180.
- Aryl BasF + L-Threonyl-BasB → 2,3-dihydroxybenzoyl-L-threonyl-BasB + Holo BasF in the cytosol. 2,3-dihydroxybenzoyl-L-threonyl-BasB synthase, encoded by ABUW_1179.
- 2,3-dihydroxybenzoyl-L-threonyl-BasB → 2,3-dihydroxybenzoylmethyloxaolinyl-BasB + H2O in the cytosol. 2,3-dihydroxybenzoyl-L-threonine-cyclase, encoded by ABUW_1179.
- N-Hydroxyarylamine + 2,3-dihydroxybenzoylmethyloxaolinyl-BasB → Preacinetobactin + Holo BasB in the cytosol. Preacinetobactin synthase, encoded by ABUW_1179.
- (L-Threonyl)adenylate + Holo BasB → AMP + H+ + L-Threonyl-BasB in the cytosol. L-Threonyl-BasB synthase, encoded by ABUW_1169.
- Preacinetobactin → Acinetobactin in the cytosol. Acinetobactin synthase, encoded by ABUW_1179.
- 58 L-Alanine + 2 L-Cysteine + 39 L-Aspartate + 46 L-Glutamate + 44 L-Phenylalanine + 22 Glycine + 28 L-Histidine + 48 L-Isoleucine + 31 L-Lysine + 77 L-Leucine + 12 L-Methionine + 35 L-Asparagine + 31 L-Proline + 51 L-Glutamine + 20 L-Arginine + 51 L-Serine + 42 L-Threonine + 27 L-Valine + 10 L-Tryptophan + 22 L-Tyrosine + 696 ATP + 696 H2O → Apo BasB + 696 ADP + 696 Phosphate in the cytosol. apo BasB synthesis, encoded by ABUW_1181.
- Coenzyme A + H2O + Apo BasB → H+ + Adenosine 3',5'-bisphosphate + Holo BasB in the cytosol. holo BasB synthesis, encoded by ABUW_1187.
- 1.5 O2 + Protoporphyrinogen IX → 3 H2O + Protoporphyrin in the cytosol. Protoporphyrinogen oxidase (aerobic) (EC 1.3.3.4), encoded by ABUW_2137 or ABUW_3066. MetaNetX MNXR103128.
- Formyl-CoA + Oxalate ⇌ Formate + Oxalyl-CoA in the cytosol. Formyl-CoA Transferase (EC 2.8.3.16), encoded by ABUW_2477 or ABUW_2507. Rhea 16545, 16546; KEGG R07290; MetaNetX MNXR99616.
- ATP + Formate + N1-(5-Phospho-D-ribosyl)glycinamide → ADP + N2-Formyl-N1-(5-phospho-D-ribosyl)glycinamide + H+ + Phosphate in the cytosol. GAR transformylase-T (EC 2.1.2.-), encoded by ABUW_2350. Rhea 24829, 24830; KEGG R06974; MetaNetX MNXR100042.
- ATP + N2-Formyl-N1-(5-phospho-D-ribosyl)glycinamide + L-Glutamine + H2O → ADP + 2-(Formamido)-N1-(5-phospho-D-ribosyl)acetamidine + L-Glutamate + H+ + Phosphate in the cytosol. Phosphoribosylformylglycinamidine synthase (EC 6.3.5.3), encoded by ABUW_1002. Rhea 17129, 17130; MetaNetX MNXR138721.
- ATP + 2-(Formamido)-N1-(5-phospho-D-ribosyl)acetamidine → ADP + 5-amino-1-(5-phospho-D-ribosyl)imidazole + 2 H+ + Phosphate in the cytosol. Phosphoribosylaminoimidazole synthase (EC 6.3.3.1), encoded by ABUW_0981. Rhea 23032, 23033; MetaNetX MNXR138720.
- 5-amino-1-(5-phospho-D-ribosyl)imidazole + 2 H+ → 4-Amino-5-hydroxymethyl-2-methylpyrimidine + Glycolaldehyde + Phosphate in the cytosol. 4 amino 5 hydroxymethyl 2 methylpyrimidine synthetase, no gene assigned. MetaNetX MNXR95632.
- 4-Amino-5-hydroxymethyl-2-methylpyrimidine + ATP → 4-Amino-2-methyl-5-phosphomethylpyrimidine + ADP + H+ in the cytosol. Hydroxymethylpyrimidine kinase (ATP) (EC 2.7.1.49), encoded by ABUW_1097 or ABUW_3105. MetaNetX MNXR143164.
- 4-Amino-2-methyl-5-phosphomethylpyrimidine + ATP → 2-Methyl-4-amino-5-hydroxymethylpyrimidine diphosphate + ADP in the cytosol. Phosphomethylpyrimidine kinase (EC 2.7.4.7), encoded by ABUW_1097 or ABUW_3105. MetaNetX MNXR143305.
- 2-Methyl-4-amino-5-hydroxymethylpyrimidine diphosphate + H2O → 4-Amino-2-methyl-5-phosphomethylpyrimidine + H+ + Phosphate in the cytosol. 2-Methyl-4-amino-5-hydroxymethylpyrimidine diphosphatase, encoded by ABUW_1125. MetaNetX MNXR142616.
- 4-Amino-5-hydroxymethyl-2-methylpyrimidine + CTP → 4-Amino-2-methyl-5-phosphomethylpyrimidine + CDP + H+ in the cytosol. Hydroxymethylpyrimidine kinase (CTP), encoded by ABUW_1097. MetaNetX MNXR143165.
- CMP + CTP ⇌ 2 CDP in the cytosol. Adenylate kinase, encoded by ABUW_2873. MetaNetX MNXR96876.
- CTP + DCMP ⇌ CDP + DCDP in the cytosol. Adenylate kinase, encoded by ABUW_2873. MetaNetX MNXR97054.
- CDP + Glutaredoxin (reduced) → DCDP + Glutaredoxin (oxidized) + H2O in the cytosol. Ribonucleoside-diphosphate reductase (CDP) (glutaredoxin), encoded by ABUW_1781 or ABUW_3370. MetaNetX MNXR104065.
- Glutaredoxin (oxidized) + 2 Reduced glutathione → Glutaredoxin (reduced) + Oxidized glutathione in the cytosol. Glutaredoxin reductase (EC 1.8.4.2), encoded by ABUW_1781 or ABUW_3370. MetaNetX MNXR100431.
- Glutaredoxin (reduced) + 3'-Phosphoadenylyl sulfate → Glutaredoxin (oxidized) + 2 H+ + Adenosine 3',5'-bisphosphate + Sulfite in the cytosol. Phosphoadenylyl-sulfate reductase (glutaredoxin) (EC 1.8.4.8), encoded by ABUW_1781 or ABUW_3370. MetaNetX MNXR102377.
- 2 Reduced glutathione + S-Sulfo-L-cysteine ⇌ L-Cysteine + Oxidized glutathione + H+ + Sulfite in the cytosol. SCYSSL, no gene assigned.
- L-Cysteine + Dethiobiotin → L-Alanine + Biotin + 2 H+ in the cytosol. Biotin synthase (ala-L producing), encoded by ABUW_2307. MetaNetX MNXR96341.
- L-Alanine + Pyridoxal 5'-phosphate → Pyridoxamine 5'-phosphate + Pyruvate in the cytosol. Alanine transaminase, encoded by ABUW_1333.
- L-Aspartate 4-semialdehyde + Pyruvate → 2,3-Dihydrodipicolinate + H+ + 2 H2O in the cytosol. Dihydrodipicolinate synthase, encoded by ABUW_2989 or ABUW_0061 or ABUW_2551 or ABUW_3682. Rhea 14845, 14846; MetaNetX MNXR125801.
- 2,3-Dihydrodipicolinate + H+ + Nicotinamide adenine dinucleotide phosphate - reduced → Nicotinamide adenine dinucleotide phosphate + 2,3,4,5-Tetrahydrodipicolinate in the cytosol. Dihydrodipicolinate reductase (NADPH) (EC 1.3.1.26), encoded by ABUW_0039. MetaNetX MNXR134418.
- Pyruvate + D-Lysine ⇌ D-Alanine + 6-Amino-2-oxohexanoate in the cytosol. D Lysinepyruvate aminotransferase, encoded by ABUW_3810. MetaNetX MNXR97507.
- 2-Oxoglutarate + D-Lysine ⇌ D-Glutamate + 6-Amino-2-oxohexanoate in the cytosol. D Lysine2 oxoglutarate aminotransferase, encoded by ABUW_3810. Rhea 30875, 30876; MetaNetX MNXR97506.
- D-Alanine + Pyridoxal 5'-phosphate → Pyridoxamine 5'-phosphate + Pyruvate in the cytosol. D-alanine transaminase, encoded by ABUW_1333.
- D-Lactate + Nicotinamide adenine dinucleotide ⇌ H+ + Nicotinamide adenine dinucleotide - reduced + Pyruvate in the cytosol. D-lactate dehydrogenase (EC 1.1.1.28), encoded by ABUW_3811.
- Coenzyme A + Nicotinamide adenine dinucleotide + Pyruvate → Acetyl-CoA + CO2 + Nicotinamide adenine dinucleotide - reduced in the cytosol. Pyruvate dehydrogenase (EC 2.3.1.12, 1.2.1.-, 1.2.1.51, 1.2.4.1, 1.8.1.4), encoded by (ABUW_0155 and ABUW_0156) or ABUW_0513 or ABUW_0155 or ABUW_2128 or (ABUW_0155 and ABUW_0874). Rhea 28042, 28043; KEGG R00209; MetaNetX MNXR102425.
- H+ + Pyruvate + Lipoamide → CO2 + S-Acetyldihydrolipoamide in the cytosol. Pyruvate dehydrogenase (lipoamide) (EC 1.2.4.1), encoded by ABUW_0155 or ABUW_2128. MetaNetX MNXR102427.
- Coenzyme A + H+ + Pyruvate + Flavodoxin (oxidized) - obsolete → Acetyl-CoA + CO2 + Flavodoxin (reduced) - obsolete in the cytosol. Pyruvate flavodoxin oxidoreductase (EC 1.2.7.-, 1.2.7.1), encoded by ABUW_0666 or ABUW_3835. KEGG R10866; MetaNetX MNXR102515.
- ATP + Flavodoxin (reduced) - obsolete → DATP + H2O + Flavodoxin (oxidized) - obsolete in the cytosol. Ribonucleoside-triphosphate reductase (ATP) (flavodoxin), encoded by ABUW_3160. MetaNetX MNXR104071.
- DATP + H+ + H2O → DITP + Ammonium in the cytosol. DATP amine hydrolysis (spontaneous), spontaneous (no gene). MetaNetX MNXR97174.
- DATP + H2O → DAMP + H+ + Diphosphate in the cytosol. Nucleoside triphosphate pyrophosphorylase (datp) (EC 3.6.1.19, 3.6.1.9), encoded by ABUW_3300. Rhea 28334, 28335; MetaNetX MNXR97173.
- H+ + Nicotinamide adenine dinucleotide phosphate - reduced + Flavodoxin (oxidized) - obsolete → Nicotinamide adenine dinucleotide phosphate + Flavodoxin (reduced) - obsolete in the cytosol. Flavodoxin reductase (NADPH) (EC 1.19.1.1), encoded by ABUW_3160 or ABUW_0666 or ABUW_3835. KEGG R11485; MetaNetX MNXR99598.
- GTP + Flavodoxin (reduced) - obsolete → DGTP + H2O + Flavodoxin (oxidized) - obsolete in the cytosol. Ribonucleoside-triphosphate reductase (GTP) (flavodoxin), encoded by ABUW_3160. MetaNetX MNXR104074.
- CTP + Flavodoxin (reduced) - obsolete → DCTP + H2O + Flavodoxin (oxidized) - obsolete in the cytosol. Ribonucleoside-triphosphate reductase (CTP) (flavodoxin), encoded by ABUW_3160. MetaNetX MNXR104077.
- UTP + Flavodoxin (reduced) - obsolete → DUTP + H2O + Flavodoxin (oxidized) - obsolete in the cytosol. Ribonucleoside-triphosphate reductase (UTP) (flavodoxin), encoded by ABUW_3160. MetaNetX MNXR104080.
- H+ + Pyruvate → Acetaldehyde + CO2 in the cytosol. Pyruvate decarboxylase (EC 4.1.1.1), encoded by ABUW_1113. Rhea 45484, 45485; KEGG R00224; MetaNetX MNXR103379.
- D-Alanine + Flavin adenine dinucleotide oxidized + H2O → Flavin adenine dinucleotide reduced + Ammonium + Pyruvate in the cytosol. D-Amino acid dehydrogenase (EC 1.4.99.1), encoded by ABUW_3789. MetaNetX MNXR97073.
- D-Alanine + H2O + O2 → Hydrogen peroxide + Ammonium + Pyruvate in the cytosol. D amino acid oxidase (EC 1.4.3.3, 1.4.3.19), encoded by ABUW_3023. Rhea 22688, 22689; KEGG R05861; MetaNetX MNXR97134.
- Dethiobiotin + 2 Sulfur ⇌ Biotin + Hydrogen sulfide in the cytosol. Biotin synthase (EC 2.8.1.6), no gene assigned. MetaNetX MNXR138148.
- L-Cysteine → L-Alanine + Sulfur in the cytosol. Cysteine desulfurase, encoded by ABUW_2202. MetaNetX MNXR138195.
- S-Adenosyl-L-methionine + Dethiobiotin + Sulfur → Biotin + 5'-Deoxyadenosine + H+ + L-Methionine in the cytosol. Biotin synthase (EC 2.8.1.6), encoded by ABUW_2307. MetaNetX MNXR138149.
- D-4'-Phosphopantothenate + CTP + L-Cysteine → N-((R)-4-Phosphopantothenoyl)-L-cysteine + CDP + H+ + Phosphate in the cytosol. Phosphopantothenate-cysteine ligase (EC 6.3.2.5), encoded by ABUW_0529. MetaNetX MNXR103118.
- L-Cysteine + SufSE sulfur acceptor complex → L-Alanine + SufSE with bound sulfur in the cytosol. SUF Cysteine desulfuration, encoded by ABUW_2417. MetaNetX MNXR104298.
- [2Fe-1S] desulfurated iron-sulfur cluster + ATP + H2O + SufBCD scaffold complex + SufSE with bound sulfur → ADP + 5 H+ + Phosphate + SufBCD with bound [2Fe-2S] cluster + SufSE sulfur acceptor complex in the cytosol. SUF [2Fe-2S] regeneration, encoded by ABUW_2417. MetaNetX MNXR104149.
- 4 H+ + SufBCD with bound [2Fe-2S] cluster → [2Fe-2S] iron-sulfur cluster + SufBCD scaffold complex in the cytosol. SUF [2Fe-2S] Transfer, no gene assigned. MetaNetX MNXR104152.
- ATP + L-Cysteine + 1-deoxy-D-xylulose 5-phosphate + L-Tyrosine → 4-Methyl-5-(2-phosphoethyl)-thiazole + L-Alanine + AMP + CO2 + H+ + H2O + Diphosphate + 4-Hydroxy-benzyl alcohol in the cytosol. Thiazole phosphate synthesis, encoded by ABUW_2202 or ABUW_0092 or ABUW_1576 or (ABUW_1576 and ABUW_2202). MetaNetX MNXR104858.
- 5 H+ + 3 Nicotinamide adenine dinucleotide phosphate - reduced + Sulfite → 3 H2O + Hydrogen sulfide + 3 Nicotinamide adenine dinucleotide phosphate in the cytosol. Sulfite reductase (NADPH2) (EC 1.8.1.2), encoded by ABUW_0643 and ABUW_0698.
- ADP + Glutaredoxin (reduced) → DADP + Glutaredoxin (oxidized) + H2O in the cytosol. Ribonucleoside-diphosphate reductase (ADP) (glutaredoxin), encoded by ABUW_1781 or ABUW_3370. MetaNetX MNXR104061.
- GDP + Glutaredoxin (reduced) → DGDP + Glutaredoxin (oxidized) + H2O in the cytosol. Ribonucleoside-diphosphate reductase (GDP) (glutaredoxin), encoded by ABUW_1781 or ABUW_3370. MetaNetX MNXR104063.
- Glutaredoxin (reduced) + UDP → DUDP + Glutaredoxin (oxidized) + H2O in the cytosol. Ribonucleoside-diphosphate reductase (UDP) (glutaredoxin), encoded by ABUW_1781 or ABUW_3370. MetaNetX MNXR104067.
- 4-Amino-5-hydroxymethyl-2-methylpyrimidine + UTP → 4-Amino-2-methyl-5-phosphomethylpyrimidine + H+ + UDP in the cytosol. Hydroxymethylpyrimidine kinase (UTP), encoded by ABUW_1097. MetaNetX MNXR143166.
- 4-Amino-5-hydroxymethyl-2-methylpyrimidine + GTP → 4-Amino-2-methyl-5-phosphomethylpyrimidine + GDP + H+ in the cytosol. Hydroxymethylpyrimidine kinase (GTP), encoded by ABUW_1097. MetaNetX MNXR143167.
- 5-amino-1-(5-phospho-D-ribosyl)imidazole + CO2 ⇌ 5-amino-1-(5-phospho-D-ribosyl)imidazole-4-carboxylate + H+ in the cytosol. Phosphoribosylaminoimidazole carboxylase (EC 4.1.1.21), encoded by ABUW_3885 and ABUW_3886. Rhea 10792, 10793; MetaNetX MNXR95646.
- 5-amino-1-(5-phospho-D-ribosyl)imidazole + H2O + Nicotinamide adenine dinucleotide → 4-Amino-2-methyl-5-phosphomethylpyrimidine + 2 Formate + 3 H+ + Nicotinamide adenine dinucleotide - reduced in the cytosol. 4-amino-2-methyl-5-phosphomethylpyrimidine synthetase, encoded by ABUW_3624. MetaNetX MNXR142626.
- ATP + 9 Coenzyme A + 8 Flavin adenine dinucleotide oxidized + 8 H2O + 8 Nicotinamide adenine dinucleotide + Octadecanoate (n-C18:0) → 9 Acetyl-CoA + AMP + 8 Flavin adenine dinucleotide reduced + 8 H+ + 8 Nicotinamide adenine dinucleotide - reduced + Diphosphate in the cytosol. Fatty acid oxidation (octadecanoate), encoded by (ABUW_0637 and ABUW_0638) or (ABUW_3573 and ABUW_1227 and ABUW_3689). MetaNetX MNXR99259.
- 3 H+ + Malonyl-CoA + 2 Nicotinamide adenine dinucleotide phosphate - reduced + Octadecanoate (n-C18:0) → CO2 + Coenzyme A + H2O + 2 Nicotinamide adenine dinucleotide phosphate + Arachidic acid in the cytosol. FAS200, no gene assigned. MetaNetX MNXR99409.
- ATP + Coenzyme A + Arachidic acid → AMP + Diphosphate + Arachidyl coenzyme A in the cytosol. Fatty-acid--CoA ligase, encoded by ABUW_3773. MetaNetX MNXR99181.
- 3 H+ + (S)-Methylmalonyl-CoA + 2 Nicotinamide adenine dinucleotide phosphate - reduced + Arachidic acid → CO2 + Coenzyme A + H2O + 2 Nicotinamide adenine dinucleotide phosphate + Methyl behenic acid in the cytosol. FASm220, no gene assigned. MetaNetX MNXR99434.
- 3 H+ + (S)-Methylmalonyl-CoA + 2 Nicotinamide adenine dinucleotide phosphate - reduced + Methyl behenic acid → CO2 + Coenzyme A + H2O + 2 Nicotinamide adenine dinucleotide phosphate + Dimethyl lignoceric acid in the cytosol. FASm240, no gene assigned. MetaNetX MNXR99437.
- 3 H+ + (S)-Methylmalonyl-CoA + 2 Nicotinamide adenine dinucleotide phosphate - reduced + Dimethyl lignoceric acid → CO2 + Coenzyme A + H2O + 2 Nicotinamide adenine dinucleotide phosphate + Tri-methyl hexacosanoate in the cytosol. FASm260, no gene assigned. MetaNetX MNXR99440.
- 3 H+ + (S)-Methylmalonyl-CoA + 2 Nicotinamide adenine dinucleotide phosphate - reduced + Tri-methyl hexacosanoate → CO2 + Coenzyme A + H2O + 2 Nicotinamide adenine dinucleotide phosphate + Tetra-methyl octacosanoate in the cytosol. FASm280, no gene assigned. MetaNetX MNXR99443.
- H+ + Nicotinamide adenine dinucleotide phosphate - reduced + O2 + Palmitoyl-CoA (n-C16:0CoA) → 2 H2O + Hexadecenoyl-CoA (n-C16:1CoA) + Nicotinamide adenine dinucleotide phosphate in the cytosol. Palmitoyl CoA desaturase  n C160CoA   n C161CoA (EC 1.14.19.1), encoded by ABUW_0611 or ABUW_1105. MetaNetX MNXR97238.
- Nicotinamide adenine dinucleotide + Dihydrolipoamide → H+ + Nicotinamide adenine dinucleotide - reduced + Lipoamide in the cytosol. Pyruvate dehydrogenase (dihydrolipoamide dehydrogenase) reversible (EC 1.8.1.4, 1.8.1.-), encoded by ABUW_0874 or ABUW_0513 or ABUW_2128. Rhea 33059, 33060; KEGG R01698; MetaNetX MNXR100066.
- H+ + 2 Oxoadipate + Lipoamide → CO2 + S-Glutaryldihydrolipoamide in the cytosol. 2 Oxoadipatelipoamde 2 oxidoreductase decarboxylating and acceptor succinylating (EC 1.2.4.2), encoded by ABUW_0873. MetaNetX MNXR102246.
- Coenzyme A + S-Glutaryldihydrolipoamide → Dihydrolipoamide + Glutaryl-CoA in the cytosol. Glutaryl CoAdihydrolipoamide S succinyltransferase (EC 2.3.1.61), encoded by ABUW_0872. MetaNetX MNXR100213.
- Coenzyme A + 4 H+ + O-Succinylbenzoyl-CoA ⇌ Succinyl-CoA + Benzoyl-CoA in the cytosol. Benzoylsuccinyl-CoA thiolase, no gene assigned. MetaNetX MNXR96324.
- 2-Oxoglutarate + Coenzyme A + Nicotinamide adenine dinucleotide → CO2 + Nicotinamide adenine dinucleotide - reduced + Succinyl-CoA in the cytosol. 2-Oxogluterate dehydrogenase (EC 2.3.1.61, 1.2.1.52, 1.2.4.2, 1.8.1.4), encoded by ABUW_0873 or (ABUW_0873 and ABUW_0872 and ABUW_0874). Rhea 27786, 27787; KEGG R08549; MetaNetX MNXR95655.
- Flavin adenine dinucleotide reduced + 2 Fe2+ + 2 IscS with bound sulfur + IscU with bound [2Fe-2S] cluster → Flavin adenine dinucleotide oxidized + 6 H+ + 2 IscS sulfur acceptor protein + IscU with two bound [2Fe-2S] clusters in the cytosol. ISC [2Fe-2S] Synthesis II, encoded by ABUW_2202 and ABUW_2203. MetaNetX MNXR100768.
- Flavin adenine dinucleotide reduced + 2 H+ + IscU with two bound [2Fe-2S] clusters → Flavin adenine dinucleotide oxidized + IscU with bound [4Fe-4S] cluster in the cytosol. ISC [4Fe-4S] Reduction, encoded by ABUW_2203. MetaNetX MNXR100770.
- 4 H+ + IscU with bound [4Fe-4S] cluster → [4Fe-4S] iron-sulfur cluster + IscU scaffold protein in the cytosol. ISC [4Fe-4S] Transfer, encoded by ABUW_2203 and ABUW_2204. MetaNetX MNXR100771.
- IscS with bound sulfur + MoaD Protein with bound AMP + Nicotinamide adenine dinucleotide - reduced → AMP + IscS sulfur acceptor protein + MoaD Protein with thiocarboxylate + Nicotinamide adenine dinucleotide in the cytosol. MoaD sulfuration (nadh, assumed), encoded by ABUW_2202. MetaNetX MNXR101682.
- Cyclic pyranopterin monophosphate + Cu2+ + 2 MoaD Protein with thiocarboxylate → 5 H+ + 2 MoaD Protein with carboxylate + Molybdopterin in the cytosol. Molybdopterin synthase, encoded by ABUW_1711. MetaNetX MNXR143253.
- ATP + H+ + MoaD Protein with carboxylate → MoaD Protein with bound AMP + Diphosphate in the cytosol. Molybdopterin synthase sulfurylase, encoded by ABUW_1576 or ABUW_3345. MetaNetX MNXR101736.
- ATP + H+ + Molybdopterin → Adenylated molybdopterin + Diphosphate in the cytosol. Molybdopterin adenylyltransferase (EC 2.7.7.75), encoded by ABUW_1712. Rhea 31331, 31332; KEGG R09726; MetaNetX MNXR101730.
- Molybdenum cofactor + Adenylated molybdopterin → AMP + Bis-molybdenum cofactor + Cu2+ in the cytosol. Bis-molybdenum cofactor synthase, encoded by ABUW_1713. MetaNetX MNXR138144.
- Bis-molybdenum cofactor + GTP + H+ → Bis-molybdopterin mono-guanine dinucleotide + Diphosphate in the cytosol. Bis-molybdopterin guanine dinucleotide synthase (single GDP), encoded by ABUW_1707. MetaNetX MNXR96315.
- Bis-molybdopterin mono-guanine dinucleotide + GTP + H+ → Bis-molybdopterin guanine dinucleotide + Diphosphate in the cytosol. Bis-molybdopterin guanine dinucleotide synthase, encoded by ABUW_1707. MetaNetX MNXR96316.
- 2 H+ + Molybdate + Adenylated molybdopterin → AMP + Cu2+ + H2O + Molybdenum cofactor in the cytosol. Molybdenum cofactor synthase, encoded by ABUW_1713. MetaNetX MNXR138626.
- ATP + Dehydroglycine + 1-deoxy-D-xylulose 5-phosphate + H+ + IscS with bound sulfur + Nicotinamide adenine dinucleotide phosphate - reduced → 4-Methyl-5-(2-phosphoethyl)-thiazole + AMP + CO2 + 2 H2O + IscS sulfur acceptor protein + Nicotinamide adenine dinucleotide phosphate + Diphosphate in the cytosol. Thiazole phosphate synthesis, encoded by (ABUW_1373 and ABUW_1576) or ABUW_1576 or ABUW_1373 or ABUW_2202 or (ABUW_1576 and ABUW_2202). MetaNetX MNXR104861.
- 4 H+ + IscU with bound [2Fe-2S] cluster → [2Fe-2S] iron-sulfur cluster + IscU scaffold protein in the cytosol. ISC [2Fe-2S] Transfer, encoded by ABUW_2203 and ABUW_2204. MetaNetX MNXR100769.
- Decanoyl-ACP (n-C10:0ACP) + 3 H+ + Malonyl-[acyl-carrier protein] + 2 Nicotinamide adenine dinucleotide phosphate - reduced → Acyl carrier protein + CO2 + Dodecanoyl-ACP (n-C12:0ACP) + H2O + 2 Nicotinamide adenine dinucleotide phosphate in the cytosol. Fatty acid biosynthesis (n-C12:0), encoded by (ABUW_2396 and ABUW_2474) or (ABUW_2474 and ABUW_2396 and ABUW_2930). MetaNetX MNXR99388.
- Dodecanoyl-ACP (n-C12:0ACP) + H+ + Phosphate → Acyl carrier protein + Dodecanoly-phosphate (n-C12:0) in the cytosol. Acyl-(acyl carrier protein):phosphate acyltransferase (C12:0), encoded by ABUW_3107. MetaNetX MNXR95395.
- Dodecanoly-phosphate (n-C12:0) + Glycerol 3-phosphate → 1-dodecanoyl-sn-glycerol 3-phosphate + H+ + Phosphate in the cytosol. Acyl-phosphate:glycerol-3-phosphate acyltransferase (C12:0), no gene assigned. MetaNetX MNXR95869.
- 1-dodecanoyl-sn-glycerol 3-phosphate + Dodecanoyl-ACP (n-C12:0ACP) → Acyl carrier protein + 1,2-didodecanoyl-sn-glycerol 3-phosphate in the cytosol. 1-tetradecanoyl-sn-glycerol 3-phosphate O-acyltransferase (n-C12:0) (EC 2.3.1.51), encoded by ABUW_0502. MetaNetX MNXR95558.
- CTP + H+ + 1,2-didodecanoyl-sn-glycerol 3-phosphate → CDP-1,2-didodecanoylglycerol + Diphosphate in the cytosol. CDP-diacylglycerol synthetase (n-C12:0) (EC 2.7.7.41), encoded by ABUW_1738. MetaNetX MNXR97154.
- CDP-1,2-didodecanoylglycerol + Glycerol 3-phosphate → CMP + H+ + Phosphatidylglycerophosphate (didodecanoyl, n-C12:0) in the cytosol. Phosphatidylglycerol synthase (n-C12:0) (EC 2.7.8.5), encoded by ABUW_3566. MetaNetX MNXR102589.
- H2O + Phosphatidylglycerophosphate (didodecanoyl, n-C12:0) → Phosphatidylglycerol (didodecanoyl, n-C12:0) + Phosphate in the cytosol. Phosphatidylglycerol phosphate phosphatase (n-C14:0) (EC 3.1.3.27), encoded by ABUW_0091. MetaNetX MNXR102560.
- CDP-1,2-didodecanoylglycerol + L-Serine → CMP + H+ + Phosphatidylserine (didodecanoyl, n-C12:0) in the cytosol. Phosphatidylserine syntase (n-C12:0) (EC 2.7.8.8), encoded by ABUW_0472. MetaNetX MNXR103266.
- H+ + Phosphatidylserine (didodecanoyl, n-C12:0) → CO2 + Phosphatidylethanolamine (didodecanoyl, n-C12:0) in the cytosol. Phosphatidylserine decarboxylase (n-C12:0) (EC 4.1.1.65), encoded by ABUW_0103. MetaNetX MNXR103229.
- H2O + 1,2-didodecanoyl-sn-glycerol 3-phosphate → 1,2-Diacyl-sn-glycerol (didodecanoyl, n-C12:0) + Phosphate in the cytosol. Phosphatidate phosphatase (n-C12:0), no gene assigned. MetaNetX MNXR102347.
- 1,2-Diacyl-sn-glycerol (didodecanoyl, n-C12:0) + ATP → ADP + H+ + 1,2-didodecanoyl-sn-glycerol 3-phosphate in the cytosol. Diacylglycerol kinase (n-C12:0), encoded by ABUW_0919. MetaNetX MNXR97091.
- Dodecanoyl-ACP (n-C12:0ACP) + KDO(2)-lipid IV(A) → Acyl carrier protein + KDO(2)-lipid IV(A) with laurate in the cytosol. Endotoxin Synthesis (lauroyl transferase) (EC 2.3.1.241), encoded by ABUW_3447. MetaNetX MNXR97899.
- KDO(2)-lipid IV(A) with laurate + Myristoyl-ACP (n-C14:0ACP) → Acyl carrier protein + KDO(2)-lipid (A) in the cytosol. Endotoxin Synthesis (myristoyl transferase) (EC 2.3.1.243), no gene assigned. MetaNetX MNXR97901.
- ADP-L-glycero-D-manno-heptose + KDO(2)-lipid (A) → ADP + H+ + Heptosyl-kdo2-lipidA in the cytosol. Heptosyltransferase I (LPS core synthesis) (EC 2.4.-.-), no gene assigned. Rhea 28402, 28403; MetaNetX MNXR100602.
- ADP-L-glycero-D-manno-heptose + Heptosyl-kdo2-lipidA → ADP + H+ + Heptosyl-heptosyl-kdo2-lipidA in the cytosol. Heptosyltransferase II (LPS core synthesis) (EC 2), no gene assigned. Rhea 28538, 28539; MetaNetX MNXR100604.
- Heptosyl-heptosyl-kdo2-lipidA + UDPglucose → H+ + UDP + Glucosyl-heptosyl-heptosyl-kdo2-lipidA in the cytosol. Glucosyltransferase (LPS core synthesis) (glucosyl-(1->4Hep1)-heptosyl-(1->3)-heptosyl-(1->5)-kdo2-lipidA), encoded by ABUW_0591. MetaNetX MNXR143140.
- ADP-L-glycero-D-manno-heptose + Glucosyl-heptosyl-heptosyl-kdo2-lipidA → ADP + H+ + Heptosyl-glucosyl-heptosyl-heptosyl-kdo2-lipidA in the cytosol. Heptosyltransferase (LPS core synthesis) (heptosyl-(1->3Hep2)-glucosyl-(1->4Hep1)-heptosyl-(1->3)-heptosyl-(1->5)-kdo2-lipidA), no gene assigned. MetaNetX MNXR100608.
- Dodecanoyl-ACP (n-C12:0ACP) + 3 H+ + Malonyl-[acyl-carrier protein] + 2 Nicotinamide adenine dinucleotide phosphate - reduced → Acyl carrier protein + CO2 + H2O + Myristoyl-ACP (n-C14:0ACP) + 2 Nicotinamide adenine dinucleotide phosphate in the cytosol. Fatty acid biosynthesis (n-C14:0), encoded by (ABUW_2396 and ABUW_2474) or (ABUW_2474 and ABUW_2396 and ABUW_2930). MetaNetX MNXR99392.
- H+ + Myristoyl-ACP (n-C14:0ACP) + Phosphate → Acyl carrier protein + Tetradecanoyl-phosphate (n-C14:0) in the cytosol. Acyl-(acyl carrier protein):phosphate acyltransferase (C14:0), encoded by ABUW_3107. MetaNetX MNXR95396.
- Glycerol 3-phosphate + Tetradecanoyl-phosphate (n-C14:0) → 1-tetradecanoyl-sn-glycerol 3-phosphate + H+ + Phosphate in the cytosol. Acyl-phosphate:glycerol-3-phosphate acyltransferase (C14:0), no gene assigned. MetaNetX MNXR95870.
- 1-tetradecanoyl-sn-glycerol 3-phosphate + Myristoyl-ACP (n-C14:0ACP) → Acyl carrier protein + 1,2-ditetradecanoyl-sn-glycerol 3-phosphate in the cytosol. 1-tetradecanoyl-sn-glycerol 3-phosphate O-acyltransferase (n-C14:0) (EC 2.3.1.51), encoded by ABUW_0502. MetaNetX MNXR95559.
- CTP + H+ + 1,2-ditetradecanoyl-sn-glycerol 3-phosphate → CDP-1,2-ditetradecanoylglycerol + Diphosphate in the cytosol. CDP-diacylglycerol synthetase (n-C14:0) (EC 2.7.7.41), encoded by ABUW_1738. MetaNetX MNXR97155.
- CDP-1,2-ditetradecanoylglycerol + Glycerol 3-phosphate → CMP + H+ + Phosphatidylglycerophosphate (ditetradecanoyl, n-C14:0) in the cytosol. Phosphatidylglycerol synthase (n-C14:0), no gene assigned. MetaNetX MNXR102590.
- H2O + Phosphatidylglycerophosphate (ditetradecanoyl, n-C14:0) → Phosphatidylglycerol (ditetradecanoyl, n-C14:0) + Phosphate in the cytosol. Phosphatidylglycerol phosphate phosphatase (n-C14:0), encoded by ABUW_0091. MetaNetX MNXR102561.
- CDP-1,2-ditetradecanoylglycerol + L-Serine → CMP + H+ + Phosphatidylserine (ditetradecanoyl, n-C14:0) in the cytosol. Phosphatidylserine syntase (n-C14:0), no gene assigned. MetaNetX MNXR103267.
- H+ + Phosphatidylserine (ditetradecanoyl, n-C14:0) → CO2 + Phosphatidylethanolamine (ditetradecanoyl, n-C14:0) in the cytosol. Phosphatidylserine decarboxylase (n-C14:0), no gene assigned. MetaNetX MNXR103230.
- H2O + 1,2-ditetradecanoyl-sn-glycerol 3-phosphate → 1,2-Diacyl-sn-glycerol (ditetradecanoyl, n-C14:0) + Phosphate in the cytosol. Phosphatidate phosphatase (n-C14:0), no gene assigned. MetaNetX MNXR102348.
- 1,2-Diacyl-sn-glycerol (ditetradecanoyl, n-C14:0) + ATP → ADP + H+ + 1,2-ditetradecanoyl-sn-glycerol 3-phosphate in the cytosol. Diacylglycerol kinase (n-C14:0), encoded by ABUW_0919. MetaNetX MNXR97092.
- KDO(2)-lipid IV(A) with palmitoleoyl + Myristoyl-ACP (n-C14:0ACP) → Acyl carrier protein + Cold adapted KDO(2)-lipid (A) in the cytosol. Endotoxin Synthesis (myristoyl transferase), no gene assigned. MetaNetX MNXR97904.
- 3 H+ + Malonyl-[acyl-carrier protein] + Myristoyl-ACP (n-C14:0ACP) + 2 Nicotinamide adenine dinucleotide phosphate - reduced → Acyl carrier protein + CO2 + H2O + 2 Nicotinamide adenine dinucleotide phosphate + Palmitoyl-ACP (n-C16:0ACP) in the cytosol. Fatty acid biosynthesis (n-C16:0), encoded by (ABUW_2396 and ABUW_2474) or (ABUW_2474 and ABUW_2396 and ABUW_2930). MetaNetX MNXR99398.